Microbial influences on the small intestinal response to radiation injury
Microbial influences on the small intestinal response to radiation injury. Christopher D. Packey, et al. Curr Opin Gastroenterol. ;26(2):88-94. PMC4063200, F1

The small intestinal response to radiation is altered by signaling induced by luminal bacteria or bacterial-based products. Experimental models and human trials suggest Lactobacillus species or their soluble secreted proteins alone may protect intestinal crypts against damage from radiation exposure [,]. Flagellin, a TLR5 ligand that activates the NF-κB pathway, protected IECs from radiation-induced apoptosis and increased host survival when injected into mice before lethal doses of radiation []. LPS, a TLR4 ligand that is found in the outer membrane of Gram-negative bacteria, increased both endogenous intestinal prostaglandin production and intestinal crypt survival in mice exposed to 14-Gy radiation when injected parenterally 2–24 h prior to exposure []. Endogenous PGE2 has been shown to decrease murine IEC apoptosis and increase IEC proliferation in response to radiation []. Conversely, blocking pathways that are activated by bacterial products have been shown to have detrimental effects on the ability of IECs and crypts to survive radiation insults. The E. coli STa is a ligand for GC-C, an IEC transmembrane receptor. UGN is a peptide hormone that binds to and activates GC-C. Mice in which GC-C or UGN is knocked out have increased jejunal IEC apoptosis 3 h after 5-Gy radiation as compared with wild-type counterparts []. Indomethacin blocks PGE2 production by inhibiting COX-1 and COX-2, thereby increasing IEC apoptosis and intestinal crypt ablation []. Similarly, irradiated COX-1−/− mice have diminished PGE2synthesis, leading to increased crypt epithelial apoptosis and decreased clonogenic stem cell survival []. Irradiated EP2 receptor−/− mice also have decreased intestinal crypt survival and a 1.6-fold increase in IEC apoptosis []. Blocking NF-κB activation by deleting the p50 subunit of the NF-κB complex [] or the canonical NF-κB activation kinase [] results in increased radiation-induced IEC apoptosis in mice. Although debate still exists as to the degree of importance of endothelial apoptosis in acute intestinal outcomes after high-dose radiation exposure [,], endothelial apoptosis is shown to be lower in germ-free than conventionally raised mice []. COX, cyclooxygenase; E. coli STa, heat-stable enterotoxin of Escherichia coli; GC-C, guanylate cyclase C; IEC, intestinal epithelial cell; KO, knocked out; LPS, lipopolysaccharide; NF-κB, nuclear factor-kappa B; PGE2, prostaglandin E2; TLR, Toll-like receptor; UGN, uroguanylin. Limits acute intestinal injury from radiation, contributes to acute intestinal injury from radiation.
